Pathway figure: Metabolism, signaling, and transport of jasmonates
Paper: Metabolism, signaling, and transport of jasmonates. Mengya Li, et al. Plant Commun. 2021 Sep 13;2(5):100231. PMC8555440, F1
Possible Homo sapiens genes, matched automatically to the figure's text: ABCD1

Caption: Intracellular compartmentation of the biosynthesis, metabolism, and signaling of JAs.The biosynthesis of JA occurs sequentially in the plastid/chloroplast and peroxisome/cytosol from α-LeA (the main route indicated by blue arrows) or from hexadecatrienoic acid (16:3) (summarized from knowledge obtained primarily in Arabidopsis). Some compounds in the pathway are substrates of enzymes located in distinct intracellular compartments. These constitute nodes (metabolic branching points indicated by red dots) through which metabolic flux can be diverted toward distinct end products. Peroxisomal JA is then transported to the cytosol, where diverse JA derivatives are produced, including the bioactive JA-Ile and possibly 12-OH-JA-Ile, which then enter the nucleus to activate core JA signaling by reprogramming gene expression. JA-Ile may move into the ER and is deactivated by hydrolysis or deconjugation. The endomembranes of the plastid, peroxisome, vacuole, and ER are shown by green, orange, blue, and purple lines, respectively (double-layer membranes are indicated by double lines); the PM is shown by double black lines representing the phospholipid bilayer, and enzymes localized at these intracellular compartments are indicated by letters in the same color. The NE with a double membrane and nuclear pore is shown. Biologically active compounds are indicated by red letters. Also shown are JASSY and OPDAT1, localized at the outer and inner membrane of the chloroplast, respectively, and probably involved in the efflux of OPDA, and CTS localized at the peroxisomal membrane and involved in the import of OPDA.
